MNXR156977: Exchange of 1-Eicosenoylglycerophosphocholine (Delta 11) , Sn1-Lpc (20:1)

Reaction: 1-Eicosenoylglycerophosphocholine (Delta 11) ,Sn1-Lpc (20:1) (MNXM744813) [side 1] = 1-Eicosenoylglycerophosphocholine (Delta 11) ,Sn1-Lpc (20:1) (MNXM744813) [side 2]
Mass and charge balanced. Transport between compartments.
Compounds:
- 1-Eicosenoylglycerophosphocholine (Delta 11) ,Sn1-Lpc (20:1) (MNXM744813; biggM:pcholn201_hs), C28H57NO7P, charge 1, SMILES CCCCCCCC/C=C/CCCCCCCCCC(=O)OC[C@@H](O)COP(=O)(O)OCC[N+](C)(C)C

The same reaction in each source database:
- BiGG EX_pcholn201_hs_e (Exchange of 1-Eicosenoylglycerophosphocholine (Delta 11) , Sn1-Lpc (20:1)): 1-Eicosenoylglycerophosphocholine (Delta 11) ,Sn1-Lpc (20:1) [model boundary] = 1-Eicosenoylglycerophosphocholine (Delta 11) ,Sn1-Lpc (20:1) [extracellular]
- BiGG PCHOLN201_HSt1e (Transport of 1-Eicosenoylglycerophosphocholine (Delta 11) , Sn1-Lpc (20:1), Vescicular): 1-Eicosenoylglycerophosphocholine (Delta 11) ,Sn1-Lpc (20:1) [cytosol] = 1-Eicosenoylglycerophosphocholine (Delta 11) ,Sn1-Lpc (20:1) [extracellular]
